tubulin-glutamate carboxypeptidase
Rhea reaction RHEA:63796

Enzyme classification: EC 3.4.17.24, tubulin-glutamate carboxypeptidase
Equation: C-terminal L-alpha-aminoacyl-L-glutamyl-[tubulin] + H2O = C-terminal L-alpha-aminoacyl-[tubulin] + L-glutamate
Left side:
- C-terminal L-alpha-aminoacyl-L-glutamyl-[tubulin]: GENERIC:16436; reactive part C-terminal alpha-amino-acyl-L-glutamate residue (CHEBI:149556)
- H2O [water]: CHEBI:15377; formula H2O, charge 0; SMILES O
Right side:
- C-terminal L-alpha-aminoacyl-[tubulin]: GENERIC:16437; reactive part C-terminal proteinogenic amino-acid residue (CHEBI:90782)
- L-glutamate [L-glutamate(1−)]: CHEBI:29985; formula C5H8NO4, charge -1; SMILES [NH3+][C@@H](CCC(=O)[O-])C(=O)[O-]
Reaction SMILES (left to right): *N[C@@H](*)C(=O)N[C@@H](CCC(=O)[O-])C(=O)[O-].[H]O[H]>>*N[C@@H](*)C(=O)[O-].[NH3+][C@@H](CCC(=O)[O-])C(=O)[O-]
Status: approved, chemically balanced.
Cross-references: MetaCyc RXN-20874

Enzymes curated in Swiss-Prot (7 proteins, 7 organisms):
- Mus musculus (Mouse): Agbl5, Cytosolic carboxypeptidase-like protein 5 (Q09M02; physiological direction left-to-right; experimental; PMID:24022482)
- Ailuropoda melanoleuca (Giant panda): AGBL5, Cytosolic carboxypeptidase-like protein 5 (D2GXM8; physiological direction left-to-right; by similarity)
- Bos taurus (Bovine): AGBL5, Cytosolic carboxypeptidase-like protein 5 (Q58CX9; physiological direction left-to-right; by similarity)
- Danio rerio (Zebrafish) (Brachydanio rerio): agbl5, Cytosolic carboxypeptidase-like protein 5 (Q68EI3; physiological direction left-to-right; by similarity)
- Homo sapiens (Human): AGBL5, Cytosolic carboxypeptidase-like protein 5 (Q8NDL9; physiological direction left-to-right; by similarity)
- Rattus norvegicus (Rat): Agbl5, Cytosolic carboxypeptidase-like protein 5 (B2GV17; physiological direction left-to-right; by similarity)
- Xenopus tropicalis (Western clawed frog) (Silurana tropicalis): agbl5, Cytosolic carboxypeptidase-like protein 5 (B0JZV4; physiological direction left-to-right; by similarity)

Literature: PMID:24743595, PMID:20519502, PMID:22170066, PMID:24022482
